Relations of Homo sapiens PELP1 in PhosphoSitePlus, through Pathway Commons

PELP1 has its phosphorylation controlled by ATM [PMID 17525332, 19691289, 20068231, 20860994, 21406692, 21712546 and 10 more]; ATR [PMID 17525332, 19691289, 20068231, 20860994, 21406692, 21712546 and 10 more]; CDK2 [PMID 17081983, 18669648, 19413330, 19651622, 20068231, 20164059 and 20 more]; CDK4 [PMID 17081983, 18669648, 19413330, 19651622, 20068231, 20164059 and 20 more]; PRKDC [PMID 17525332, 19691289, 20068231, 20860994, 21406692, 21712546 and 10 more]; SRC [PMID 17194752].